Steroidal alkaloids and upstream isoprenoids in the plant mevalonate pathway
GAME9 regulates the biosynthesis of steroidal alkaloids and upstream isoprenoids in the plant mevalonate pathway. Pablo D. Cárdenas, et al. Nat Commun. 2016;7:10654. PMC4756317, F10

GAME9 activates the synthesis of sterols precursors and SGAs in potato and tomato. GAME9 might activate genes across the pathway indirectly through an intermediate transcription factor (marked ‘TF?') or through co-binding with the SlMYC2 transcription factor. Promoter transactivation assays showed that GAME9/SlMYC2 might be partly regulating SGA biosynthesis by directly activating HMGR1, C5-SD, GAME7 and GAME4 marked in red.

Text mining of the figure suggests these Homo sapiens genes: TF, ADCY3, SSR2, ADCY5, ADCY2, ADCY4, ADCY6, ADCY1, ADCY8, ADCY10, ADCY7, ADCY9
